iscRSUA
Escherichia coli K-12 MG1655, RegulonDB 14.5

Location: 2659563-2662131, reverse strand
Promoter sequences: the transcription start is the capital letter

Genes in order:
1. iscR (b2531): DNA-binding transcriptional dual regulator IscR
2. iscS (b2530): cysteine desulfurase IscS
3. iscU (b2529): scaffold protein for [Fe-S] cluster assembly
4. iscA (b2528): iron-sulfur cluster insertion protein IscA

Transcription units:
- iscR, iscS, iscU, iscA, from promoter iscRp (sigma70), start -68 from iscR, sequence cgactaaatcagtcaagtaaatagttgaccaatttactcgggaatgtcagacttgaccctGctatgcaatacccccacttt; activated by OxyS; repressed by IscR-a [2Fe-2S] iron-sulfur cluster, RyhB. Strong evidence, PMID 10544286, 11742080, 18482579, 31235512, 23075318, 25266384, 11443091.
